SNORD92 (Homo sapiens): relations recorded in Comparative Toxicogenomics Database

SNORD92 is affected by Lactic Acid [PMID 30851411]; versicolorin A [PMID 32106047].